An enzyme

Reaction
alpha-maltose = beta-maltose

Reactions in KEGG
alpha-Maltose <=> beta-Maltose (R07319)

Substrates
alpha-maltose

Products
beta-maltose

This enzyme is maltose epimerase.
EC 5.1.3.21
Class: Isomerases > Racemases and epimerases > Acting on carbohydrates and derivatives
Systematic name: maltose 1-epimerase

Comment
The enzyme catalyses the interconversion of alpha and beta anomers of maltose more effectively than those of disaccharides such as lactose and cellobiose.

History
EC 5.1.3.21 created 2002

References
Shirokane Y and Suzuki M. A novel enzyme, maltose 1-epimerase from Lactobacillus brevis IFO 3345. FEBS Lett 367:177-9 (1995) PMID:7796915
